Pathway figure: Therapeutic interventions for fragile X syndrome
Paper: Potential therapeutic interventions for fragile X syndrome. Josien Levenga, et al. Trends Mol Med. ;16(11):516-527. PMC2981507, F2
Text mining of the figure suggests these Homo sapiens genes: TSC2, TSC1, RHEB, MTOR, EIF4E
Text mining of the figure suggests these Mus musculus genes: Tsc2, Tsc1, Rheb, Mtor, Eif4e

Caption: Two signalling pathways downstream of mGluR5 affect translation the MEK-ERK-Mnk1 and the PI3K-mTOR pathway . Several FMRP target mRNAs (PP2A and PI3K) are members of second messenger cascades converging on ERK. ERK is a point of convergence of several signalling cascades. Phospho-ERK can trigger translational activities via Mnk1 and S6K. ERK phosphorylation is regulated by phosphatases such as PP2A. In Fmr1 KO mice, PP2A is overactivated after mGluR5 stimulation, causing the rapid deactivation of ERK. Thus, misregulated ERK activation can be a first indicator for deficient translational regulation at the synapse. Activation of mTOR is one of the primary triggers for the initiation of cap-dependent translation via phosphorylation of 4E-BP and S6K. After stimulation of mGluR5, PI3K phosphorylates the membrane phospholipid PIP2, converting it to PIP3. PIP3 recruits Akt to the membrane where it is phosphorylated and activated by PDK1. Akt activates mTOR by inhibiting TSC, a heterodimer of TSC1 and TSC2. TSC2 contains a GAP domain for the small G-protein Rheb. When TSC2 is phosphorylated, its GAP activity decreases, activating Rheb and mTOR. Subsequently, mTOR interacts with Raptor, which binds both 4E-BP and S6K. Active mTOR can phosphorylate S6K resulting in the phosphorylation of S6. In addition, active mTOR phosphorylates 4E-BP. Unphosphorylated 4E-BP binds tightly to eIF4e, whereas phosphorylated 4E-BP does not, thereby permitting eIF4F to form a translational initiation complex. Phosphorylation of S6 and 4E-BP finally results in mRNA translation. The role of FMRP in the mTOR pathway is indicated. Upon mGluR5 stimulation, PP2a activity is enhanced (<1 minute), which rapidly dephosphorylates FMRP so mRNAs are translated . Extended mGluR5 activation (>5 minutes) suppresses PP2a activity and FMRP is phosphorylated by S6K. Phosphorylated FMRP represses the translation of target mRNAs . Abbreviations: MEK, Mitogen-activated protein kinase kinase; ERK, Extracellular signal regulated kinase; Mnk1, Mitogen-activated protein kinase interacting serine/threonine kinase 1; PI3K, phosphoinositide-3 kinase; 4E-BP, 4E-binding protein; S6K, S6 kinase; PIP2, phoshatidylinositol 4,5-bisphosphate; PIP3, phosphatidylinositol (3,4,5)-trisphosphate; PDK1, 3-phosphoinositide-dependent kinase 1; TSC, tuberous sclerosis complex; GAP, GTPase-activating protein
